Bethanechol
KEGG compound C06850

Properties
  Formula: C7H17N2O2
  Exact mass: 161.1290
  Mol weight: 161.22

Classification
  Anatomical Therapeutic Chemical (ATC) classification > N NERVOUS SYSTEM > N07 OTHER NERVOUS SYSTEM DRUGS > N07A PARASYMPATHOMIMETICS > N07AB Choline esters > N07AB02 Bethanechol
  Risk category of Japanese OTC drugs > Designated second-class OTC drugs > Inorganic and organic chemicals > Bethanechol
  Risk category of Japanese OTC drugs > Second-class OTC drugs > Inorganic and organic chemicals > Bethanechol chloride
  Drug groups > Neuropsychiatric agent > DG01490  Muscarinic cholinergic receptor agonist > DG00991  Bethanechol
  Drug groups > Neuropsychiatric agent > DG01719  Parasympathomimetic agent > DG00991  Bethanechol

Comment
  ATC code: N07AB02
  Drug group: DG00991

Cross-references
  CAS: 674-38-4
  PubChem: 9068
  ChEBI: 3084
  J-GLOBAL: J7.089K
